mxb (ZFIN:ZDB-GENE-030721-6)
Organism: Danio rerio
Type: Gene Ontology causal activity model

Annotated activities:
- mxb acts causally upstream of or within response to virus [PMID 17371995]